Caption: Glucose transported into neurons is converted to glucose-6-phosphate (glucose-6P) and processed to pyruvate via glycolysis or the pentose phosphate pathway (PPP). In mature neurons, the PPP is the main route for glucose metabolism. NADPH produced in the PPP regenerates GSH to maintain a proper redox homeostasis in cells. NO-related species affect glucose utilization through S-nitrosylation (SNO) of key enzymes in glycolysis, such as hexokinase (HK), aldolase, and glyceraldehyde-3-phosphate dehydrogenase (GAPDH). Additional studies are needed to examine if other glycolysis or PPP enzymes are regulated by S-nitrosylation or related redox-mediated events. Glycolysis- or PPP-derived pyruvate enters mitochondria and is fully metabolized through the tricarboxylic acid cycle (TCA) cycle and the electron transport chain (ETC), producing ATP. In astrocytes, high glycolysis activity generates pyruvate; in turn, lactate dehydrogenase 5 (LDH5) converts pyruvate to lactate, which is then shuttled to neurons via the astrocyte-neuron lactate shuttle (ANLS) system. In neurons, the transported lactate is utilized by LDH1, converting lactate back to pyruvate for mitochondrial oxidative metabolism.
Paper: ‘SNO’-Storms Compromise Protein Activity and Mitochondrial Metabolism in Neurodegenerative Disorders. Tomohiro Nakamura, et al. Trends Endocrinol Metab. ;28(12):879-892. PMC5701818, F2
Pathway figure: ‘SNO’-Storms Compromise Protein Activity and Mitochondrial Metabolism in Neurodegenerative Disorders
